PROC (protein C (inactivator of coagulation factors Va and VIIIa))
Signalling relations curated in SPIKE. Organism: Homo sapiens.

Upstream: CREB1 activates (+) PROC by transcription regulation. CREB1 TF target genes [Sherman 2010, PMID 20864035]
Upstream: THBD activates (+) PROC. Extracted automatically from Kegg XML filespath:hsa04610
Upstream: FOXM1 regulates (effect not stated) PROC by transcription regulation [Ho Sui 2005, PMID 15933209]
Upstream: NFIC regulates (effect not stated) PROC by transcription regulation [Ho Sui 2005, PMID 15933209]
Downstream: PROC activates (+) SERPINE1. Extracted automatically from Kegg XML filespath:hsa04610
Interacts with: SERPINB6 (IP) [PMID 16189514]; PROS1 (IP) [PMID 16189514]; PROCR (IP) [PMID 16189514]; F8 (IP) [PMID 16189514]; SERPINA5 (IP) [PMID 16189514]